Proposed working model of FATP5-mediated effects on HCC cells
Fatty acid transport protein-5 (FATP5) deficiency enhances hepatocellular carcinoma progression and metastasis by reprogramming cellular energy metabolism and regulating the AMPK-mTOR signaling pathway. Ming-Da Wang, et al. Oncogenesis. 2021 Nov;10(11):74. PMC8589992, F6

The loss of FATP5 leads to an increase in metabolic flux of glycolysis and ATP generation, which inhibits AMPK and activates its downstream mTOR-S6K-S6 signaling pathway, thereby promoting HCC cell growth, migration, invasion, and HCC tumorigenesis. Abbreviations: p-, phosphorylated.

Automatic matches of the figure's words to Homo sapiens gene names (unchecked): CDH1, CDH2, MTOR, NDUFA13
Automatic matches of the figure's words to Mus musculus gene names (unchecked): Cdh1, Cdh2, Mtor
